Organism: Escherichia coli K-12 MG1655
General function: transmembrane transport
Specific function: Responsible for potassium tellurite resistance when present in high copy number. Ion channel involved in potassium tellurite resistance (By similarity). Otherwise, phenotypically silent.

Gene Ontology:
Function: cation efflux transmembrane transporter activity; cation transmembrane transport; cation transport; integral component of membrane; plasma membrane; response to antibiotic; response to tellurium ion; transmembrane transport

Protein: Tellurite resistance protein TehA (tehA, b1429, UniProt P25396)